Organism: Saccharomyces cerevisiae S288C
EC: 2.3.1.16
Location: Peroxisome
General function: Involved in transferase activity, transferring acyl groups other than amino-acyl groups
Specific function: Acyl-CoA + acetyl-CoA = CoA + 3-oxoacyl-CoA

Reactions
(S)-3-hydroxypalmitoyl-CoA <=> hexadec-2-enoyl-CoA + water
(S)-3-hydroxytetradecanoyl-CoA <=> (2E)-Tetradecenoyl-CoA + water
(S)-3-hydroxydecanoyl-CoA <=> (2E)-Decenoyl-CoA + water
(S)-Hydroxyoctanoyl-CoA <=> (2E)-Octenoyl-CoA + water
(S)-3-hydroxylauroyl-CoA <=> (2E)-Dodecenoyl-CoA + water
3-oxooctadecanoyl-CoA + Coenzyme A => Palmityl-CoA + Acetyl-CoA
Coenzyme A + 3-oxohexacosanoyl-CoA => Acetyl-CoA + Tetracosanoyl-CoA
Coenzyme A + 3-oxopalmitoyl-CoA => Acetyl-CoA + Tetradecanoyl-CoA
3-oxotetradecanoyl-CoA + Coenzyme A => Acetyl-CoA + lauroyl-CoA
3-oxodecanoyl-CoA + Coenzyme A => Acetyl-CoA + octanoyl-CoA

Pathways
Biosynthesis of unsaturated fatty acids (PW002403); Cholesterol biosynthesis and metabolism CE(12:0) (PW002548); Cholesterol biosynthesis and metabolism CE(16:0) (PW002550); Cholesterol biosynthesis and metabolism CE(18:0) (PW002551); Fatty acid elongation in mitochondria (PW002467); Biosynthesis of unsaturated fatty acids (ec01040); Fatty acid elongation in mitochondria (ec00062); Fatty acid metabolism (ec00071); Steroid biosynthesis (ec00100); Valine, leucine and isoleucine degradation (ec00280)

Metabolites
Coenzyme A; Tetradecanoyl-CoA; NAD; NADH; (2E)-Dodecenoyl-CoA; Acetyl-CoA; (S)-3-hydroxydecanoyl-CoA; (S)-3-hydroxylauroyl-CoA; (S)-3-hydroxypalmitoyl-CoA; hexadec-2-enoyl-CoA; (S)-3-hydroxytetradecanoyl-CoA; 3-oxodecanoyl-CoA; 3-oxolauroyl-CoA; 3-oxopalmitoyl-CoA; 3-oxooctadecanoyl-CoA; 3-oxotetradecanoyl-CoA; palmitoyl-CoA; myristoyl-CoA; acetoacetyl-CoA; lauroyl-CoA; octanoyl-CoA; decanoyl-CoA; hydron; water; Tetracosanoyl-CoA; 3-oxohexacosanoyl-CoA; Butyryl-CoA; 3-Hydroxybutyryl-CoA; Hexanoyl-CoA; (S)-Hydroxyoctanoyl-CoA; 3-Oxooctanoyl-CoA; (S)-Hydroxyhexanoyl-CoA; 3-Oxohexanoyl-CoA; (2E)-Tetradecenoyl-CoA; (2E)-Decenoyl-CoA; (2E)-Octenoyl-CoA; 3-Oxohexadecanoyl-CoA

Gene Ontology
Function: catalytic activity; transferase activity; transferase activity, transferring acyl groups; transferase activity, transferring acyl groups other than amino-acyl groups
Process: metabolic process

References
PMID 1715273, PMID 1872029, PMID 9169870, PMID 17322287, PMID 8125978, PMID 7812714, PMID 9402066

Protein: 3-ketoacyl-CoA thiolase, peroxisomal (POT1, YIL160C, UniProt P27796); also called Acetyl-CoA acyltransferase, Beta-ketothiolase, Peroxisomal 3-oxoacyl-CoA thiolase